Possible Homo sapiens genes, matched automatically to the figure's text: FNDC5, IL1B, NFKB1, RELA, SYT1, GORASP1, WNK1, AKT1, AKT2, AKT3, PIK3CA, PIK3CB, PIK3CD, PIK3CG, PIK3R3, PIK3R4, PIK3R5, PIK3R6, PIK3R1, PIK3R2, FRZB, NLRP3, CASP1, CASP2, CASP4, CASP5, CASP6, CASP8, CASP9, CASP10, CASP12, CASP14, CASP3, CASP7, COL6A1, COL6A2, COL6A3, COL6A5, COL6A6, COL7A1, COL8A1, COL8A2, COL9A1, COL9A2, COL9A3, COL10A1, COL11A1, COL11A2, COL12A1, COL13A1, COL14A1, COL15A1, COL16A1, COL17A1, COL18A1, COL19A1, COL20A1, COL21A1, COL22A1, COL23A1, COL24A1, COL25A1, COL26A1, COL27A1, COL28A1, COL1A1, COL1A2, COL4A1, COL4A2, COL4A3, COL4A4, COL4A5, COL4A6, COL5A1, COL5A2, COL5A3

Caption: Therapeutic effects of irisin on OA during treadmill exercise via the inhibition of the PI3K/Akt/NF-κB signaling pathway and pyroptosis in chondrocytes. Irisin is secreted during appropriate treadmill exercise and then released into the blood, eventually reaching the knee articular cavity to play its role in inhibiting inflammation and pyroptosis. Exercise-induced irisin interaction with chondrocytes leads to the downregulation of inflammatory responses and suppression of cartilage matrix degradation, subsequently inhibiting pyroptosis in chondrocytes. In addition, irisin inhibits chondrocyte inflammation and inflammation-related pyroptosis in IL-1β-induced OA chondrocytes by inhibiting the PI3K/Akt/NF-κB signaling pathway.
Paper: Mechanical Stimulation Protects Against Chondrocyte Pyroptosis Through Irisin-Induced Suppression of PI3K/Akt/NF-κB Signal Pathway in Osteoarthritis. Shuangshuo Jia, et al. Front Cell Dev Biol. 2022;10:797855. PMC8959944, F7
Pathway figure: Mechanical Stimulation Protects Against Chondrocyte Pyroptosis Through Irisin-Induced Suppression of PI3K/Akt/NFKB Signal Pathway in Osteoarthritis
